Pathway figure: Potential mechanisms of conventional allergen immunotherapy
Paper: Tregs and allergic disease. Douglas S. Robinson, et al. J Clin Invest. 2004 Nov 15;114(10):1389-1397. PMC525754, F3

Caption: Potential mechanisms of conventional allergen immunotherapy. High-dose allergen exposure during immunotherapy results in both immune deviation of Th2 responses in favor of a Th0/Th1 response and in the generation of IL-10– and TGF-β–producing CD4+CD25+ T cells, possibly Tregs. IFN-γ–induced activation of bystander macrophages and/or other cells represents an alternative source of these inhibitory cytokines. During subsequent natural environmental exposure to allergens, the activation and/or maintenance of the usual atopic Th2 T cell response is inhibited. Additionally, these cytokines induce preferential switching of B cell responses in favor of IgG and IgG4 antibodies (and possibly IgA antibodies under the influence of TGF-β). IgG may also inhibit IgE-facilitated allergen binding to antigen-presenting cells with subsequent downregulation of IgE-dependent Th2 T lymphocyte responses. Blue arrows represent immune response pathway to natural exposure (low-doses Ag and IgE); green arrows represent immune response pathway to immunotherapy (high-dose Ag); red blocked lines represent inhibition (high-dose Ag); dotted lines represent possible means of action not yet proven.
